LDHAL6A (Homo sapiens): relations recorded in HumanCyc
Pathway Commons derived these pairs by rule from the database's reactions. Any PMIDs belong to those reactions, and may not test the pair.

LDHAL6A catalyses a step that follows the step catalysed by AGXT [PMID 6783036]; AGXT2 [PMID 20018850]; CTH [PMID 10108, 21765, 6461656, 10727430, 15189131, 19261609 and 1 more]; GPT [PMID 1931970, 2440048, 11377399, 11863375, 15240094]; GPT2 [PMID 2440048, 11377399, 11863375, 15240094]; HOGA1 [PMID 21998747]; KYAT1 [PMID 7883047]; KYAT3; LDHD [PMID 2440048, 11377399, 11955284, 12127981, 15240094]; ME1 [PMID 1935931, 1993674, 1996957, 2440048, 3435492, 7757881 and 10 more]; ME2; ME3; MPST [PMID 2440048, 4828222, 11377399, 15240094, 16107337]; NPL [PMID 1996957, 2440048, 3435492, 11276087, 11377399, 16147865 and 4 more]; PKLR [PMID 1896471, 1996957, 2040271, 2440048, 3126495, 3435492 and 12 more]; PKM [PMID 1854723, 1896471, 1996957, 2040271, 2440048, 3126495 and 13 more]; SDS [PMID 10108, 21765, 12361482, 18342636]; SLC16A1; SLC16A7 [PMID 10108, 21765, 2440048, 7835905, 8476015, 9425115 and 12 more]; SLC16A8 [PMID 2440048, 7835905, 8476015, 9425115, 9508842, 9649795 and 9 more].